15-ketoprostaglandin F2alpha
Homo sapiens, Comparative Toxicogenomics Database, MeSH C026528

Interactions in context:
- PTGR1 protein results in increased metabolism of 15-ketoprostaglandin F2alpha (PMID 25619643)
- [PTGR1 protein results in increased metabolism of 15-ketoprostaglandin F2alpha] which results in increased abundance of 15-keto-13,14-dihydroprostaglandin F2alpha (PMID 25619643)
